Equation: 3',4',5,6-tetrahydroxy-3,7-dimethoxyflavone + S-adenosyl-L-methionine = 3',4',5-trihydroxy-3,6,7-trimethoxyflavone + S-adenosyl-L-homocysteine
Participants:
- 3',4',5,6-tetrahydroxy-3,7-dimethoxyflavone [3',4',5,6-tetrahydroxy-3,7-dimethoxyflavone(1−)]: CHEBI:77769; formula C17H13O8, charge -1; SMILES COc1cc2oc(-c3ccc(O)c(O)c3)c(OC)c(=O)c2c([O-])c1O
- S-adenosyl-L-methionine [S-adenosyl-L-methionine zwitterion]: CHEBI:59789; formula C15H23N6O5S, charge 1; SMILES C[S+](CC[C@H]([NH3+])C(=O)[O-])C[C@H]1O[C@@H](n2cnc3c(N)ncnc32)[C@H](O)[C@@H]1O
- 3',4',5-trihydroxy-3,6,7-trimethoxyflavone: CHEBI:18016; formula C18H16O8, charge 0; SMILES COc1cc2oc(-c3ccc(O)c(O)c3)c(OC)c(=O)c2c(O)c1OC
- S-adenosyl-L-homocysteine [S-adenosyl-L-homocysteine zwitterion]: CHEBI:57856; formula C14H20N6O5S, charge 0; SMILES Nc1ncnc2c1ncn2[C@@H]1O[C@H](CSCC[C@H]([NH3+])C(=O)[O-])[C@@H](O)[C@H]1O
Reaction SMILES (left to right): COC1=C(C2=CC(O)=C(O)C=C2)OC2=C(C1=O)/C([O-])=C(O)\C(OC)=C/2.C[S+](CC[C@H]([NH3+])C(=O)[O-])C[C@H]1O[C@@H](N2C=NC3=C2N=CN=C3N)[C@H](O)[C@@H]1O>>COC1=C(C2=CC(O)=C(O)C=C2)OC2=C(C1=O)/C(O)=C(OC)\C(OC)=C/2.NC1=NC=NC2=C1N=CN2[C@@H]1O[C@H](CSCC[C@H]([NH3+])C(=O)[O-])[C@@H](O)[C@H]1O
Status: approved, chemically balanced.

Literature: PMID:3994394, PMID:3994393

Enzyme classification: EC 2.1.1.84, methylquercetagetin 6-O-methyltransferase
Gene Ontology function: GO:0030759 methylquercetagetin 6-O-methyltransferase activity
Cross-references: MetaCyc 2.1.1.84-RXN; KEGG R04505
Rhea entry RHEA:18717.
